Protein lipoylation via exogenous pathway in Escherichia coli O6:H1 (strain CFT073 / ATCC 700928 / UPEC)

Class: Protein modification

Sub-pathway: protein N(6)-(lipoyl)lysine from lipoate
Step 1 of 2: Lipoate-protein ligase A, gene lplA (c5471), UniProt Q8FA49, EC 6.3.1.20
  L-lysyl-[lipoyl-carrier protein] + (R)-lipoate + ATP = N(6)-[(R)-lipoyl]-L-lysyl-[lipoyl-carrier protein] + AMP + diphosphate + H(+) [RHEA:49288]
  Location: Cytoplasm
  Function: Catalyzes both the ATP-dependent activation of exogenously supplied lipoate to lipoyl-AMP and the transfer of the activated lipoyl onto the lipoyl domains of lipoate-dependent enzymes.
  Evidence for the pathway: by sequence model
Step 2 of 2: Lipoate-protein ligase A, gene lplA (c5471), UniProt Q8FA49, EC 6.3.1.20
  L-lysyl-[lipoyl-carrier protein] + (R)-lipoate + ATP = N(6)-[(R)-lipoyl]-L-lysyl-[lipoyl-carrier protein] + AMP + diphosphate + H(+) [RHEA:49288]
  Location: Cytoplasm
  Function: Catalyzes both the ATP-dependent activation of exogenously supplied lipoate to lipoyl-AMP and the transfer of the activated lipoyl onto the lipoyl domains of lipoate-dependent enzymes.
  Evidence for the pathway: by sequence model
